Regulon: Rex regulon
Organism: Roseburia intestinalis L1-82
Source: RegPrecise 3
Regulator type: Transcription factor
Regulation mode: repressor
Size: 12 genes in 9 operons
Method: comparative genomics reconstruction; positions are relative to the first gene's start codon
Biological process: Energy metabolism
Effector: NADH
Regulator family: Rex
Regulator locus tag: ROSINTL182_04859
Regulog: Rex - Clostridia-3

Regulated operons:
- crt. Site: TTGTTAATTTTTTATCAA at -41 (score 5.6). Genes: crt (ROSINTL182_00883): 3-hydroxybutyryl-CoA dehydratase (EC 4.2.1.55).
- cat2. Site: ATGGTAAATTTTTAACAA at -30 (score 5.2). Genes: cat2 (ROSINTL182_02872): 4-hydroxybutyrate:acetyl-CoA CoA transferase (EC 2.3.1.-).
- ROSINTL182_02619. Site: TTGTTAAAAAATTAACAG at -82 (score 5.4). Genes: ROSINTL182_02619: 3-ketoacyl-CoA thiolase (EC 2.3.1.16).
- aroE-kefA-aroD-aroD. Site: TTGTTAAGTTTTTAACAA at -90 (score 5.4). Genes: aroE (ROSINTL182_01690): Shikimate/quinate 5-dehydrogenase I beta (EC 1.1.1.282); kefA (ROSINTL182_01691): potassium efflux system KefA; aroD (ROSINTL182_01692): 3-dehydroquinate dehydratase I (EC 4.2.1.10); aroD (ROSINTL182_01693): 3-dehydroquinate dehydratase I (EC 4.2.1.10).
- rex. Site: TAGTTAAAAATTTCACAC at -69 (score 4.7). Genes: rex (ROSINTL182_04859): Redox-sensitive transcriptional regulator (AT-rich DNA-binding protein).
- fba. Site: TTGTTATAAATTTAACTT at -86 (score 5.2). Genes: fba (ROSINTL182_02682): Fructose-bisphosphate aldolase class II (EC 4.1.2.13).
- pckA. Site: TTGACAAAAAAATAACAT at -90 (score 5). Genes: pckA (ROSINTL182_03866): Phosphoenolpyruvate carboxykinase [ATP] (EC 4.1.1.49).
- gap. Site: TAGTGAAAAATTTAACAA at -142 (score 5.2). Genes: gap (ROSINTL182_01942): NAD-dependent glyceraldehyde-3-phosphate dehydrogenase (EC 1.2.1.12).
- bdh. Site: TTGTTATTTAATTAACAA at -125 (score 5.6). Genes: bdh (ROSINTL182_03172): Butanol dehydrogenase; Butyraldehyde dehydrogenase.
